The Photo-activated Tolane-based Anion Antiporter (PTAA) Family (TC 2.B.135)
============================================================

Transporter Classification Database family. Class 2: Electrochemical Potential-driven Transporters; subclass 2.B: Nonribosomally synthesized porters.

The Photo-activated Tolane-based Anion Antiporter (PTAA) Family Chattopadhayay et al. 2025 described a photo-responsive uncaging technique within an artificial ion channel system, which activates the ion transport process from a transport-inactive o-nitrobenzyl-based caged system. From the comparative ion transport screening, compound 1 b emerged as the most active transporter. Its bis(o-nitrobenzyl) derivative, i.e., protransporter 1 b', was inefficient in transporting cations. Detailed transport studies indicated that compound 1 b is an anion selective transporter with a prominent selectivity towards chloride ions by following the antiport mechanism. Compound 1 b' did not form an ion channel, but after the o-nitrobenzyl groups were photocleaved, it released 1 b, forming a transmembrane ion channel. The channel exhibited an average diameter of 6.5±0.2 Å and a permeability ratio of PCl/PK+=7.3±1.5 . The geometry-optimization of protransporter 1 b' indicated significant non-planarity, corroborating its inefficient self-assembly. In contrast, the crystal structure of 1 b demonstrates strong self-assembly via the formation of an intermolecular H-bond. Geometry optimization studies revealed the plausible self-assembled channel model and the interactions between the channel and chloride ion (Chattopadhayay et al. 2025).